MNXR176570: RXN-13034.c

Reaction: Oligosaccharide-With-4-deoxy-D-gluc (MNXM588468) + H2O (WATER) = 4-deoxy-L-threo-hex-4-enopyranuronate (MNXM729034)
Not balanced or not checked.
Compounds:
- Oligosaccharide-With-4-deoxy-D-gluc (MNXM588468; seedM:cpd27722), C6H6O6*, charge -1, SMILES [*]O[C@H]1OC(C(=O)[O-])=C[C@H](O)[C@H]1O
- H2O (WATER; mnx:WATER), H2O, charge 0, SMILES [H]O[H]
- 4-deoxy-L-threo-hex-4-enopyranuronate (MNXM729034; chebi:195277), C6H7O6, charge -1, SMILES O=C([O-])C1=C[C@H](O)[C@@H](O)C(O)O1

The same reaction in each source database:
- ModelSEED rxn23333 (RXN-13034.c): H2O + Oligosaccharide-With-4-deoxy-D-gluc = 5-Dehydro-4-deoxy-D-glucuronate
